Curated chemical-gene interactions, Comparative Toxicogenomics Database
Organism: Canis lupus familiaris

Interactions in context:
- DHRS4 protein results in increased reduction of the compound (PMID 17827741)

Compound: 9,10-phenanthrenequinone (MeSH C005399)
